CABP1 (Homo sapiens): relations recorded in Comparative Toxicogenomics Database
This database curates links between chemicals and genes. Its gene-to-gene pairs are inferred by rule, often only because both genes are linked to the same chemical, so the cited papers may not show a direct effect.

CABP1 is affected by CGP 52608 [PMID 28238834]; Resveratrol [PMID 23557933]; aristolochic acid A [PMID 33212167]; benzo[a]pyrene [PMID 27901495]; benzo[e]pyrene [PMID 30157460]; bisphenol F [PMID 31601247]; butanal [PMID 26079696]; copper(II) sulfate [PMID 19549813]; dioxygen [PMID 26516004]; ethylparaben [PMID 37690743]; fulvestrant [PMID 31601247]; lead(0) [PMID 28903495]; methapyrilene [PMID 30157460]; ochratoxin A [PMID 29098329]; paracetamol [PMID 29067470, 33387578]; perfluorooctanoic acid [PMID 36326898]; propanal [PMID 26079696]; silicon dioxide [PMID 25895662]; valproic acid [PMID 29154799].
CABP1 is in a complex with RORA.